1-hexadecanoyl-2-glutaroyl-sn-glycero-3-phosphocholine (cpd40918) in ModelSEED biochemistry

formula C29H55NO10P, charge -1; SMILES CCCCCCCCCCCCCCCC(=O)OC[C@H](COP(=O)([O-])OCC[N+](C)(C)C)OC(=O)CCCC(=O)[O-]; InChIKey CDZVJFRXJAUXPP-AREMUKBSSA-M

Synonyms: (9R)-2,2-dimethyl-6-oxido-11-oxo-9-[(palmitoyloxy)methyl]-5,7,10-trioxa-2-azonia-6-phosphapentadecan-15-oate 6-oxide

ChEBI 77756

Consumed in:
- H2O + 1-hexadecanoyl-2-glutaroyl-sn-glycero-3-phosphocholine => H+ + Glutarate + 1-Palmitoylglycerophosphocholine (rxn51332)
- H2O + 1-hexadecanoyl-2-glutaroyl-sn-glycero-3-phosphocholine => H+ + Palmitate + 2-glutaroyl-sn-glycero-3-phosphocholine (rxn55264)